Find the stimulus, save the heart: a heroes’ story
Find the stimulus, save the heart: a heroes’ story. Baylee Westbury, et al. Am J Physiol Heart Circ Physiol. 2021 Jun 1;320(6):H2185-H2187. PMC8289356, F1

Overview of the NF-κB pathway in young and aging hearts after stress or damage. Both P1, regenerative hearts, and P8, nonregenerative hearts, express NF-κB immediately after myocardial infraction (MI). Neonate P1 hearts trigger the signal transducer and activator of transcription 3 (STAT3) pathway, resulting in the expression of suppressor of cytokine signaling 3 (SOCS3). SOCS3 inhibits the activity of NF-κB, stopping the inflammatory pathway prematurely and resulting in minimal scar formation. Aging hearts experience a prolonged NF-κB response leading to more fibrosis after damage. Created with BioRender.com and published with permission.
